beta-D-Ribf-(1->4)-[alpha-L-Fuc-(1->2)]-beta-D-Gal-(1->3)-alpha-D-GlcNAc-PP-undecaprenol (cpd47442) in ModelSEED biochemistry

formula C80H131NO25P2, charge -2, mass 1568.854; SMILES CC(=O)N[C@H]1[C@@H](OP(=O)([O-])OP(=O)([O-])OC/C=C(/C)CC/C=C(/C)CC/C=C(/C)CC/C=C(/C)CC/C=C(/C)CC/C=C(/C)CC/C=C(/C)CC/C=C(/C)CC/C=C(\C)CC/C=C(\C)CCC=C(C)C)O[C@H](CO)[C@@H](O)[C@@H]1O[C@@H]1O[C@H](CO)[C@H](O[C@@H]2O[C@H](CO)[C@@H](O)[C@H]2O)[C@H](O)[C@H]1O[C@@H]1O[C@@H](C)[C@@H](O)[C@@H](O)[C@@H]1O; InChIKey OSITXRRGIMZXBU-UNLUEFMJSA-L

Synonyms: beta-D-ribofuranosyl-(1->4)-[alpha-Lfucopyranosyl-(1->2)]-beta-D-galactopyranosyl-(1->3)-N-acetyl-alpha-D-glucosaminyl-diphospho-ditrans,octacis-undecaprenol

MetaCyc CPD-23803

Formed in:
- an NDP-D-ribose + alpha-L-Fuc-(1->2)-beta-D-Gal-(1->3)-alpha-D-GlcNAc-PP-undecaprenol <=> Nucleoside-Diphosphates + beta-D-Ribf-(1->4)-[alpha-L-Fuc-(1->2)]-beta-D-Gal-(1->3)-alpha-D-GlcNAc-PP-undecaprenol (rxn59644)
Consumed in:
- GDP-beta-L-fucose + beta-D-Ribf-(1->4)-[alpha-L-Fuc-(1->2)]-beta-D-Gal-(1->3)-alpha-D-GlcNAc-PP-undecaprenol <=> GDP + H+ + alpha-L-Fuc-(1->3)-beta-D-Ribf-(1->4)-[alpha-L-Fuc-(1->2)]-beta-D-Gal-(1->3)-alpha-D-GlcNAc-PP-Und (rxn60409)